Pathway figure: An illustration of PD-1/PD-L1 mediated immune tumor response
Paper: A Review of Efficacy and Safety of Checkpoint Inhibitor for the Treatment of Acute Myeloid Leukemia. Dan Liao, et al. Front Pharmacol. 2019;10:609. PMC6562221, F1
Automatic matches of the figure's words to Homo sapiens gene names (unchecked): TRBV20OR9-2, TRA, TRB, TRD, TRG, DCLK1, ADGRL1, CLU, AKR1C4, GZMB, POLR3K, TCL1A, CD274, PDCD1, RPL17, SNCA, SPATA2

Caption: An illustration of PD-1/PD-L1 mediated immune tumor response. (A) PD-1 is a co-inhibitory molecule expressed on T cell, B cells, and myeloid cells. Binding of PD-1 to its B7 family of ligands PD-L1 on tumor cells results in suppression of proliferation and immune response of T cell, which are described as the “exhaustion” state of T cell. Activation of PD-1/PD-L1 signal pathway serves as a major mechanism of immune evasion by tumor cells. (B) Antibody blockade of PD-1 and PD-L1 reverses this process and enhances anti-tumor immune response. TCR, T-cell receptor; MHC, major histocompatibility complex; PD-1: programmed cell death protein 1; PD-L1: programmed death-ligand 1.
